ayanin
Homo sapiens, Comparative Toxicogenomics Database, MeSH C459623

Ayanin results in decreased expression of protein:
- IL4 (PMID 16343431)
